PLK4 (polo-like kinase 4)
Signalling relations curated in SPIKE. Organism: Homo sapiens.

Interacts with: SFN (IP) [PMID 16189514]; TENT5C (IP) [PMID 16189514]; PLK4 (Y2H) [PMID 16189514]; PLK4 (Y2H) [PMID 16189514]; MTUS2 (IP) [PMID 16189514]